SIX5 (SIX homeobox 5)
Homo sapiens, CollecTRI2

Regulator class: DNA-binding transcription factor
Content: signed links from curated resources and from text mining of abstracts (ExTRI2); counts in brackets are statements of an increase or a decrease

Activated targets (12):
- EGFR (epidermal growth factor receptor): ExTRI2 (3 up, 0 down); PMID 35957720
- IGFBP5 (insulin like growth factor binding protein 5): ExTRI2, GEREDB (2 up, 0 down); PMID 11978764
- IL1B (interleukin 1 beta): ExTRI2; PMID 32967723
- IL6 (interleukin 6): ExTRI2; PMID 32967723
- KIT (KIT proto-oncogene, receptor tyrosine kinase): ExTRI2; PMID 15163633
- MMP21 (matrix metallopeptidase 21): ExTRI2; PMID 35957720
- MMP3 (matrix metallopeptidase 3): ExTRI2; PMID 35957720
- MMP7 (matrix metallopeptidase 7): ExTRI2; PMID 35957720
- MMP8 (matrix metallopeptidase 8): ExTRI2; PMID 35957720
- SERPINE1 (serpin family E member 1): ExTRI2; PMID 35387981
- TNF (tumor necrosis factor): ExTRI2; PMID 32967723
- VEGFD (vascular endothelial growth factor D): ExTRI2 (2 up, 0 down); PMID 35957720

Repressed targets (3):
- FSHB (follicle stimulating hormone subunit beta): ExTRI2; PMID 15163633
- DMPK (DM1 protein kinase): ExTRI2; PMID 10802668, 10399747
- MYOG (myogenin): ExTRI2 (1 up, 1 down); PMID 11950062, 20696153
